ACTR2
Organism: Homo sapiens

Complexes listed under this subunit:
ARPC1B, ARPC2, ARPC3, ARPC5, ARPC4, ACTR3, ACTR2, ARPC1A, ARPC5L [Havugimana2012, KEGG-MEDICUS, SPIKE, hu.MAP2]
ARP2/3: ARPC2, ARPC3, ARPC5, ARPC4, ACTR3, ACTR2, ARPC1A [ComplexPortal, PDB, SIGNOR; PMID 26655834, 32661131, 14755292; PDB:6yw7]
Arp2/3 protein complex: ARPC1B, ARPC2, ARPC3, ARPC5, ARPC4, ACTR3, ACTR2, ARPC1A, ARPC5L, ACTR3C, ACTR3B [Compleat; PMID 10377407]
Arp2/3 protein complex: ARPC1B, ARPC2, ARPC3, ARPC5, ARPC4, ACTR3, ACTR2 [CORUM, Compleat, ComplexPortal; PMID 26655834, 32661131, 14755292, 9359840]
Actin-related protein 2/3 complex, ARPC1A-ACTR3-ARPC5L variant: ARPC2, ARPC3, ARPC4, ACTR3, ACTR2, ARPC1A, ARPC5L [ComplexPortal; PMID 26655834, 32661131, 14755292]
Actin-related protein 2/3 complex, ARPC1A-ACTR3B-ARPC5 variant: ARPC2, ARPC3, ARPC5, ARPC4, ACTR2, ARPC1A, ACTR3B [ComplexPortal; PMID 26655834, 32661131, 14755292]
Actin-related protein 2/3 complex, ARPC1B-ACTR3B-ARPC5 variant: ARPC1B, ARPC2, ARPC3, ARPC5, ARPC4, ACTR2, ACTR3B [ComplexPortal; PMID 26655834, 32661131, 14755292]
Actin-related protein 2/3 complex, ARPC1B-ACTR3B-ARPC5L variant: ARPC1B, ARPC2, ARPC3, ARPC4, ACTR2, ARPC5L, ACTR3B [ComplexPortal; PMID 26655834, 32661131, 14755292]
Actin-related protein 2/3 complex, ARPC1B-ACTR3B-ARPC5L variant: ARPC2, ARPC3, ARPC4, ACTR2, ARPC1A, ARPC5L, ACTR3B [ComplexPortal; PMID 26655834, 32661131, 14755292]
Actin-related protein 2/3 complex, ARPC1B-ACTR3-ARPC5L variant: ARPC1B, ARPC2, ARPC3, ARPC4, ACTR3, ACTR2, ARPC5L [ComplexPortal, PDB; PMID 26655834, 32661131, 14755292; PDB:6yw6, PDB:6YW6]
TGF-Core: BMPR1B, SMAD7, AXIN1, GDF11, BMP15, MYC, TGFB1, AMH, INHBA, TGFB3, BMP2, BMP4, CREB1, BMP7, BMP6, MAPK3, GDF1, MAPK1, AKT1, BMP8B, BMPR1A, ACVR1B, TGFBR1, ACVRL1, TGFBR2, GDF5, GSK3B, ACTR2, TGFB2, SMAD3, ACVR1, SMAD4, ACVR2B, BMPR2, SMAD2, SMAD1, MAPK14, AMHR2, GDF6, ACVR1C, NODAL, SMAD5 [Compleat]